Eif4g2 (MGI:MGI:109207)
Organism: Mus musculus
Type: Gene Ontology causal activity model

Annotated activities:
- Eif4g2 has protein binding; input Eef1a1 [physical interaction: PMID 21689717]
Other statements:
- Eif4g2 (located in cytoplasm) [direct assay: PMID 12388085]